Participants:
- leukotriene D4 [leukotriene D4(1−)] (inside): CHEBI:63166; formula C25H39N2O6S, charge -1; SMILES CCCCC/C=C\C/C=C\C=C\C=C\[C@@H](SC[C@H]([NH3+])C(=O)NCC(=O)[O-])[C@@H](O)CCCC(=O)[O-]
- ATP [ATP(4−)]: CHEBI:30616; formula C10H12N5O13P3, charge -4; SMILES Nc1ncnc2c1ncn2[C@@H]1O[C@H](COP(=O)([O-])OP(=O)([O-])OP(=O)([O-])[O-])[C@@H](O)[C@H]1O
- H2O [water]: CHEBI:15377; formula H2O, charge 0; SMILES O
- leukotriene D4 [leukotriene D4(1−)] (outside): CHEBI:63166; formula C25H39N2O6S, charge -1; SMILES CCCCC/C=C\C/C=C\C=C\C=C\[C@@H](SC[C@H]([NH3+])C(=O)NCC(=O)[O-])[C@@H](O)CCCC(=O)[O-]
- ADP [ADP(3−)]: CHEBI:456216; formula C10H12N5O10P2, charge -3; SMILES Nc1ncnc2c1ncn2[C@@H]1O[C@H](COP(=O)([O-])OP(=O)([O-])[O-])[C@@H](O)[C@H]1O
- phosphate [hydrogenphosphate]: CHEBI:43474; formula HO4P, charge -2; SMILES O=P([O-])([O-])O
- H(+) [hydron]: CHEBI:15378; formula H, charge 1; SMILES [H+]
Reaction SMILES (left to right): CCCCC/C=C\C/C=C\C=C\C=C\[C@@H](SC[C@H]([NH3+])C(=O)NCC(=O)[O-])[C@@H](O)CCCC(=O)[O-].NC1=NC=NC2=C1N=CN2[C@@H]1O[C@H](COP(=O)([O-])OP(=O)([O-])OP(=O)([O-])[O-])[C@@H](O)[C@H]1O.[H]O[H]>>CCCCC/C=C\C/C=C\C=C\C=C\[C@@H](SC[C@H]([NH3+])C(=O)NCC(=O)[O-])[C@@H](O)CCCC(=O)[O-].NC1=NC=NC2=C1N=CN2[C@@H]1O[C@H](COP(=O)([O-])OP(=O)([O-])[O-])[C@@H](O)[C@H]1O.O=P([O-])([O-])O.[H+]
Status: approved, transport across a membrane, chemically balanced.

Enzymes curated in Swiss-Prot (10 proteins, 7 organisms):
- Homo sapiens (Human): ABCC1, ATP-binding cassette sub-family C member 1 (P33527; physiological direction left-to-right; experimental; PMID:8640791); ABCC2, ATP-binding cassette sub-family C member 2 (Q92887; physiological direction left-to-right; by similarity)
- Rattus norvegicus (Rat): Abcc2, ATP-binding cassette sub-family C member 2 (Q63120; physiological direction left-to-right; experimental; PMID:11306690); Abcc1, ATP-binding cassette sub-family C member 1 (Q8CG09; physiological direction left-to-right; by similarity)
- Bos taurus (Bovine): ABCC1, ATP-binding cassette sub-family C member 1 (Q8HXQ5; physiological direction left-to-right; by similarity)
- Canis lupus familiaris (Dog) (Canis familiaris): ABCC1, ATP-binding cassette sub-family C member 1 (Q6UR05; physiological direction left-to-right; by similarity)
- Macaca fascicularis (Crab-eating macaque) (Cynomolgus monkey): ABCC1, ATP-binding cassette sub-family C member 1 (Q864R9; physiological direction left-to-right; by similarity)
- Mus musculus (Mouse): Abcc1, ATP-binding cassette sub-family C member 1 (O35379; physiological direction left-to-right; by similarity); Abcc2, ATP-binding cassette sub-family C member 2 (Q8VI47; physiological direction left-to-right; by similarity)
- Oryctolagus cuniculus (Rabbit): ABCC2, ATP-binding cassette sub-family C member 2 (Q28689; physiological direction left-to-right; by similarity)

Literature: PMID:8640791, PMID:11306690, PMID:2172249

These participants make up RHEA:86951: leukotriene D4(in) + ATP + H2O = leukotriene D4(out) + ADP + phosphate + H(+)
